MPS VII - Sly syndrome (CS/DS degradation)

Organism: Homo sapiens
Source: Reactome R-HSA-9953080

Part of: Mucopolysaccharidoses

Mucopolysaccharidosis VII (MPS VII, Sly syndrome, beta-glucuronidase deficiency; MIM:253220) is an autosomal recessive lysosomal storage disease characterized by a deficiency of the enzyme beta-glucuronidase (GUSB; MIM:611499) which would normally cleave glucuronide residues from dematan sulphate, keratan sulphate and chondroitin sulphate, resulting in build up of these GAGs in cells and tissues (Sly et al. 1973). The gene encoding GUSB is 21 kb long, contains 12 exons and gives rise to two different types of cDNAs, through an alternate splicing mechanism (Miller et al. 1990). It maps to 7q11.21-q11.22 (Speleman et al. 1996). The phenotype is highly variable, ranging from severe causing death, non-immune hydrops fetalis (Vervoort et al. 1996) to mild forms with survival into adulthood (Storch et al. 2003). Most patients with the intermediate phenotype show hepatomegaly, skeletal anomalies, coarse facies, and variable degrees of mental impairment (Shipley et al. 1993, Tomatsu et al. 2009).
PMID: 7680524, 4265197, 19224584, 8644704, 2347593, 8565635, 12522561

Steps:

Reaction 1: Defective GUSB does not hydrolyse CS/HS precursor
Tetrameric lysosomal enzyme beta-glucuronidase (GUSB tetramer) hydrolyses glucuronate from heparan or the linker chain. Defects in beta-glucuronidase (GUSB; MIM:611499) cause mucopolysaccharidosis type VII (MPS VII, Sly syndrome, beta-glucuronidase deficiency; MIM:253220), an autosomal recessive lysosomal storage disease. Mutations causing severe forms of the disease are R356* (Shipley et al. 1993), A354V and R611W (Wu & Sly 1993), S52F (Vervoot et al. 1997) and R216W (Vervoort et al. 1996).
Failed reaction: it does not take place, and no products form. Normal inputs: H2O + CS/HS precursor
Compartment: lysosomal lumen
Defective catalyst: GUSB mutants, lacking its normal beta-glucuronidase activity (EC 3.2.1.31)
Where:
  CS/HS precursor = beta-D-GlcpA-(1->3)-beta-D-Galp-(1->3)-beta-D-Galp-(1->4)-beta-D-Xylp(1-)
  GUSB mutants = any of GUSB R356*, GUSB A354V, GUSB R611W, GUSB S52F, GUSB R216W
PMID: 7680524, 8111413, 9099834, 8644704

Members (1): GUSB